Relations of Homo sapiens GPAT3 in Comparative Toxicogenomics Database, through Pathway Commons
This database curates links between chemicals and genes. Its gene-to-gene pairs are inferred by rule, often only because both genes are linked to the same chemical, so the cited papers may not show a direct effect.

GPAT3 has its expression controlled by INS [PMID 28628672]; NOG [PMID 27188386].
GPAT3 has its state changed by CXCL8 [PMID 25435355, 28238931]; HSPA1A [PMID 25435355, 31730894].
GPAT3 is affected by 1-chloro-2,4-dinitrobenzene [PMID 33774146]; 17beta-estradiol [PMID 20106945]; 2,3,7,8-tetrachlorodibenzodioxine [PMID 20106945, 21632981, 23625689, 26198647, 26232522, 26238291 and 2 more]; 2-(chloromethyl)pyridine [PMID 26198647]; 2-palmitoylglycerol [PMID 37199045]; 3-isobutyl-1-methyl-7H-xanthine [PMID 28628672]; 3-methyl-3H-imidazo[4,5-f]quinolin-2-amine [PMID 26198647]; 4,4'-methylene-bis-(2-chloroaniline) [PMID 26198647]; 4-nitro-1,2-phenylenediamine [PMID 26198647]; Arsenic Trioxide [PMID 27829220]; CH-223191 [PMID 23625689]; DDT [PMID 26198647]; GW 4064 [PMID 30611723]; GW 7647 [PMID 30611723]; L-ascorbic acid [PMID 26198647]; Lactic Acid [PMID 30851411]; Resveratrol [PMID 23557933]; Rosiglitazone [PMID 19201733, 19211718, 25596134]; S-(1,2-dichlorovinyl)-L-cysteine [PMID 35811015]; Silver [PMID 26014281]; Zinc deficiency [PMID 18593933]; aflatoxin B1 [PMID 22100608, 27153756]; all-trans-retinoic acid [PMID 21934132, 33167477]; ampicillin [PMID 21632981, 26198647]; arsenite(3-) [PMID 22959463].
GPAT3 is affected by azathioprine [PMID 22623647, 26198647]; benzo[a]pyrene [PMID 20106945, 21632981, 21871943, 22316170, 25435355, 26198647 and 1 more]; benzo[a]pyrene diol epoxide I [PMID 19150397]; bisphenol A [PMID 29275510, 30903817, 33621748, 34947998]; bisphenol F [PMID 28628672]; bortezomib [PMID 20977926]; cadmium dichloride [PMID 25596134, 33453195]; carbamazepine [PMID 25979313]; chloroacetaldehyde [PMID 25596134]; cidofovir anhydrous [PMID 25596134]; cisplatin [PMID 19561079, 25596134, 27392435]; clodronic acid [PMID 25596134]; cobalt dichloride [PMID 22941251]; copper(II) sulfate [PMID 19549813]; coumaphos [PMID 26198647]; cyclosporin A [PMID 19770486, 20106945, 21632981, 25562108, 25596134, 26198647 and 2 more]; dexamethasone [PMID 28628672]; diazinon [PMID 26198647]; dimethylarsinous acid [PMID 23487506]; dioxygen [PMID 25596134]; dorsomorphin [PMID 27188386]; ethylparaben [PMID 37690743]; eugenol [PMID 26198647]; fenofibrate [PMID 25596134]; formaldehyde [PMID 23649840].
GPAT3 is affected by hexachlorocyclohexane [PMID 26198647]; hydrogen peroxide [PMID 23410634]; hydroquinone [PMID 31256213]; ibuprofen [PMID 25596134]; ifosfamide [PMID 25596134]; indometacin [PMID 28628672]; ivermectin [PMID 32959892]; lipopolysaccharide [PMID 35811015]; menadione [PMID 23410634]; mercury dibromide [PMID 26272509, 27188386]; metformin [PMID 25596134]; methylisothiazolinone [PMID 31629900]; methylmercury chloride [PMID 28001369]; nickel atom [PMID 23195993, 25583101]; nickel dichloride [PMID 33774146]; nickel sulfate [PMID 22714537]; oleic acid [PMID 30611723]; p-chloromercuribenzoic acid [PMID 26272509, 27188386]; paracetamol [PMID 21420995, 26690555, 29067470, 32479839]; pentachlorophenol [PMID 23892564, 26198647]; perfluorooctanoic acid [PMID 26879310]; phenobarbital [PMID 19159669]; phenol [PMID 26198647]; phenylmercury acetate [PMID 26272509, 27188386]; phorbol 13-acetate 12-myristate [PMID 26198647].
GPAT3 is affected by quercetin [PMID 21632981, 26198647]; sodium arsenite [PMID 24516582]; sulforaphane [PMID 26833863, 31838189]; sunitinib [PMID 31533062]; temozolomide [PMID 31758290]; tert-butyl hydroperoxide [PMID 23410634]; triclosan [PMID 30510588]; tris(2-butoxyethyl) phosphate [PMID 29024780]; tunicamycin [PMID 29453283]; valproic acid [PMID 24535564, 24935251, 25064622, 25979313, 28001369, 29154799].